Reaction: O2 + 2-Oxoglutarate + Codeine <-> CO2 + Succinate + Formaldehyde + Morphine (SABIO-RK)

Papaver somniferum: codeine 3-O-demethylase (EC 1.14.11.32), CODM (D4N502). Source: Dioxygenases catalyze the O-demethylation steps of morphine biosynthesis in opium poppy (PMID 20228795).
  - 2-Oxoglutarate + Codeine + O2 => Succinate + CO2 + Morphine + Formaldehyde; cofactor Fe2+, L-Ascorbate; rate law Allosteric feedback inhibition; recombinant; 30 °C; concentration(L-Ascorbate) 0.01 M, Km(Codeine) 2.05e-05 ± 8e-06 M, kcat 0.0161 ± 0.0029 s^-1, concentration(2-Oxoglutarate) 0.0005 M, concentration(Codeine) 1e-06 to 0.0005 M, concentration(unknown compound) 0.01 mg/ml, Vmax 1.97e-12 ± 3.5e-13 katal, kcat/Km(Codeine) 785.4 M^-1 s^-1, concentration(Fe2+) 0.0005 M, Ki(Codeine) 0.000642 ± 0.000409 M
  - O2 + 2-Oxoglutarate + Codeine => Formaldehyde + Succinate + CO2 + Morphine; cofactor L-Ascorbate, Fe2+; rate law Michaelis-Menten; recombinant; 30 °C; Vmax 1.35e-12 ± 5e-14 katal, concentration(Codeine) 5e-05 M, kcat/Km(2-Oxoglutarate) 578.9 M^-1 s^-1, concentration(L-Ascorbate) 0.01 M, concentration(2-Oxoglutarate) 1e-06 to 0.0005 M, concentration(Fe2+) 0.0005 M, concentration(unknown compound) 0.01 mg/ml, kcat 0.011 ± 0.0004 s^-1, Km(2-Oxoglutarate) 1.9e-05 ± 3.3e-06 M